Relations of Homo sapiens PPP6R2 in Comparative Toxicogenomics Database, through Pathway Commons
Gene-to-gene relations here were derived automatically, often by joining two papers through a shared chemical. They need not mean that one gene acts on the other.

PPP6R2 has its state changed by OGA.
PPP6R2 is affected by 2,3,7,8-tetrachlorodibenzodioxine [PMID 21632981]; CGP 52608 [PMID 28238834]; FR900359 [PMID 37730182]; Selenium [PMID 19244175]; Vitamin E [PMID 19244175]; acrylamide [PMID 32763439]; aflatoxin B1 [PMID 27153756]; benzo[a]pyrene [PMID 22228805, 32234424]; butan-1-ol [PMID 29432896]; caffeine [PMID 35688186]; copper(II) sulfate [PMID 19549813]; cyclosporin A [PMID 20106945, 25562108]; enzyme inhibitor [PMID 23301498]; isobutanol [PMID 29432896]; methylmercury chloride [PMID 28001369]; ozone [PMID 35430440]; quercetin [PMID 21632981].
PPP6R2 is in a complex with RORA.